EC 3.2.1.8: endo-1,4-beta-xylanase (BRENDA) (part 10 of 24)
Reaction: (Xylbeta(1-4))n + H2O = (Xylbeta(1-4))n-m + (Xylbeta(1-4))m

Aachary, A.A.; Prapulla, S.G. Corncob-induced endo-1,4-beta-D-xylanase of Aspergillus oryzae MTCC 5154: production and characterization of xylobiose from glucuronoxylan (2008), J. Agric. Food Chem., 56, 3981-3988.
Organisms: Aspergillus flavus, Aspergillus niger, Aspergillus ochraceus, Aspergillus oryzae, Aspergillus oryzae MTCC 5154, Aureobasidium pullulans, Aureobasidium pullulans CFR 77, Penicillium citrinum, Penicillium citrinum MTCC 2553, Trichoderma harzianum, Trichoderma harzianum ATCC 42459, Trichoderma viride
Substrates and products: birch wood xylan + H2O -> D-xylose + xylobiose + ? [Aspergillus niger, Aspergillus flavus, Aspergillus oryzae, Aspergillus ochraceus, Aspergillus oryzae MTCC 5154]; birch wood xylan + H2O -> D-xylose + xylobiose + ? (low hydrolysis) [Trichoderma viride, Trichoderma harzianum, Aureobasidium pullulans, Trichoderma harzianum ATCC 42459, Aureobasidium pullulans CFR 77]; birch wood xylan + H2O -> xylose + xylobiose + ? (low hydrolysis) [Penicillium citrinum, Penicillium citrinum MTCC 2553]; corncob + H2O -> ? (higher titers of xylanases when powdered corncob is used as the substrate in comparison to that of birch wood xylan or oat spelt xylan) [Aspergillus oryzae, Aspergillus oryzae MTCC 5154]; oat spelt xylan + H2O -> ? [Aspergillus oryzae, Aspergillus oryzae MTCC 5154]
Activators (+): maximum endoxylanase activity at 72 h of cultivation [Aspergillus niger, Aspergillus flavus, Penicillium citrinum, Trichoderma harzianum, Aureobasidium pullulans]; maximum endoxylanase activity at 96 h of cultivation [Trichoderma viride, Aspergillus ochraceus]; xylanase activity is maximum at 96 h of cultivation in 3% corncob containing medium. It exhibits a maximum endoxylanase activity and high percentage of xylooligosaccharides in the birch wood xylan hydrolysate by 24 h of incubation [Aspergillus oryzae]
Names used: endo-1,4-beta-D-xylanase [Aspergillus niger, Aspergillus flavus, Aspergillus oryzae, Penicillium citrinum, Trichoderma viride, Trichoderma harzianum, Aspergillus ochraceus, Aureobasidium pullulans]; endoxylanase [Aspergillus niger, Aspergillus flavus, Aspergillus oryzae, Penicillium citrinum, Trichoderma viride, Trichoderma harzianum, Aspergillus ochraceus, Aureobasidium pullulans]; xylanase [Aspergillus niger, Aspergillus flavus, Aspergillus oryzae, Penicillium citrinum, Trichoderma viride, Trichoderma harzianum, Aspergillus ochraceus, Aureobasidium pullulans]

Suzuki, R.; Fujimoto, Z.; Ito, S.; Kawahara, S.I.; Kaneko, S.; Taira, K.; Hasegawa, T.; Kuno, A. Crystallographic snapshots of an entire reaction cycle for a retaining xylanase from Streptomyces olivaceoviridis E-86 (2009), J. Biochem., 146, 61-70.
Organisms: Streptomyces olivaceoviridis, Streptomyces olivaceoviridis E-86
Substrates and products: p-nitrophenyl-beta-D-xylobioside + H2O -> ? [Streptomyces olivaceoviridis, Streptomyces olivaceoviridis E-86]
KM: 0.00789 mM for p-nitrophenyl-beta-D-xylobioside (switching enzyme with azide) [Streptomyces olivaceoviridis]; 0.00821 mM for p-nitrophenyl-beta-D-xylobioside (mutant E128H) [Streptomyces olivaceoviridis]; 2.37 mM for p-nitrophenyl-beta-D-xylobioside (wild-type) [Streptomyces olivaceoviridis]
kcat: 0.005167 s-1 for p-nitrophenyl-beta-D-xylobioside (mutant E128H) [Streptomyces olivaceoviridis]; 0.0523 s-1 for p-nitrophenyl-beta-D-xylobioside (switching enzyme with azide) [Streptomyces olivaceoviridis]; 4.67 s-1 for p-nitrophenyl-beta-D-xylobioside (mutant N127S) [Streptomyces olivaceoviridis]; 42.17 s-1 for p-nitrophenyl-beta-D-xylobioside (wild-type) [Streptomyces olivaceoviridis]
Variants: E128H (inhibits the breakdown of the glycosyl-enzyme intermediate. Restoration of the breakdown activity of the mutant by adding exogenous nucleophiles, such as sodium azide, results in a mutant that acts as a switching enzyme with azide) [Streptomyces olivaceoviridis]; obtained switching mutant N127S-E128H, rate of hydrolysis is apparently zero in the absence of sodium azide, accumulates the glycosyl-enzyme intermediate, breakdown rate of glycosyl-enzyme intermediate is dramatically accelerated by two orders of magnitude in the presence of 300 mM sodium azide [Streptomyces olivaceoviridis]
Crystal structure: switching enzyme with azide, by the hanging-drop vapor-diffusion method, at 1.7 A resolution [Streptomyces olivaceoviridis]
Cloning: mutants overexpressed in Escherichia coli [Streptomyces olivaceoviridis]
Purification: mutants purified by one-step affinity purification [Streptomyces olivaceoviridis]
Names used: xylanase [Streptomyces olivaceoviridis]; Xyn10A [Streptomyces olivaceoviridis]

Dumon, C.; Varvak, A.; Wall, M.A.; Flint, J.E.; Lewis, R.J.; Lakey, J.H.; Morland, C.; Luginbuehl, P.; Healey, S.; Todaro, T.; DeSantis, G.; Sun, M.; Parra-Gessert, L.; Tan, X.; Weiner, D.P.; Gilbert, H.J. Engineering hyperthermostability into a GH11 xylanase is mediated by subtle changes to protein structure (2008), J. Biol. Chem., 283, 22557-22564.
Organisms: uncultured bacterium
Protein: B2LWN3
Substrates and products: 4-nitrophenyl beta-D-xylotrioside + H2O -> ?; oat-spelt xylan + H2O -> ?
kcat: 2.317 s-1 for oat-spelt xylan (hyperthermostable mutant Xyn11TS); 2.583 s-1 for oat-spelt xylan (wild-type); 2.583 s-1 for oat-spelt xylan (mutant S71T)
Variants: N14H (thermostabilizing mutation, catalytic activity is broadly similar to the wild-type); N30V (thermostabilizing mutation); Q10S (thermostabilizing mutation); Q34C (thermostabilizing mutation); Q34H (thermostabilizing mutation); Q34L (thermostabilizing mutation, catalytic activity is broadly similar to the wild-type); S194H (thermostabilizing mutation); S25E (thermostabilizing mutation); S35E (thermostabilizing mutation, catalytic activity is broadly similar to the wild-type); S71T (thermostabilizing mutation, catalytic activity is broadly similar to the wild-type); S9P (locks the conformation of a surface loop, catalytic activity is broadly similar to the wild-type); S9P (thermostabilizing mutation); S9P/T13F/N14H/Y18F/Q34L/S35E/S71T (hyperthermostable mutant Xyn11TS, retains full activity after incubation at 90°C for 60 min, catalytic activity is broadly similar to the wild-type); T13F (increases hydrophobic interactions); T13F (thermostabilizing mutation, catalytic activity is broadly similar to the wild-type); T13Y (thermostabilizing mutation); T4L (thermostabilizing mutation); Y18F (thermostabilizing mutation, catalytic activity is broadly similar to the wild-type)
pH optimum: 7.2-8 (recombinant form of full-length Xyn11, pH optimum of 8.0 using oat-spelled xylan and 7.2 when 4-nitrophenyl-beta-D-xylotrioside is the substrate)
Temperature optimum: 65 °C (native enzyme)
Thermal stability: 60 °C (Xyn11 in its apo form, is not subject to thermal inactivation up to 60°C)
Crystal structure: wild-type Xyn11 and hyperthermostable mutant Xyn11TS crystallized to a resolution of 1.8 and 1.9 A, respectively. Crystal structure of Xyn11TS is extremely similar to the wild-type. Crystals of Xyn11TS belong to space group C2, with unit cell dimensions of a=64.7 A, b=33.6 A, c=83.1 A, alpha=90.0°, beta=101.9°, gamma=90.0°, and with one molecule occupying the crystallographic asymmetric unit. Crystals of Xyn11 belong to space group P212121, with unit cell dimensions of a=36.3 A, b=63.2 A, c=75.1 A, alpha=beta=gamma=90.0°, also with one molecule occupying the crystallographic asymmetric unit
Cloning: amplified fragment of Xyn11 (nucleotides 64-646) cloned into the pSE420-CHis vector and transformed into Escherichia coli strain XL1-Blue MR
Purification: mutants and full-length protein Xyn11 purified by cation exchange chromatography and gel filtration, to more than 95% electrophoretic purity
Names used: GH11 xylanase; xylanase; Xyn11

Wakiyama, M.; Tanaka, H.; Yoshihara, K.; Hayashi, S.; Ohta, K. Purification and properties of family-10 endo-1,4-beta-xylanase from Penicillium citrinum and structural organization of encoding gene (2008), J. Biosci. Bioeng., 105, 367-374.
Organisms: Penicillium citrinum, Penicillium citrinum FERM P-15944
Protein: xynB (B1B533) [Penicillium citrinum, Penicillium citrinum FERM P-15944]
Substrates and products: birchwood xylan + H2O -> ? [Penicillium citrinum, Penicillium citrinum FERM P-15944]; no activity against p-nitrophenyl-beta-D-xylopyranoside and p-nitrophenyl-alpha-L-arabinofuranoside [Penicillium citrinum, Penicillium citrinum FERM P-15944]
Specific activity: 1.8 µmol/min/mg (culture filtrate) [Penicillium citrinum]; 69.6 µmol/min/mg (38.7fold purified enzyme) [Penicillium citrinum]
Subunits: monomer (1 * 31600, SDS-PAGE) [Penicillium citrinum]
Molecular weight: 31600 Da (1 * 31600, SDS-PAGE) [Penicillium citrinum]
pH optimum: 6 [Penicillium citrinum]
pH range: 3-10 (retains more than 80% of the original activity) [Penicillium citrinum]
Temperature optimum: 50 °C [Penicillium citrinum]
Thermal stability: 40 °C (remains stable up to 40°C, loses its activity at 80°C) [Penicillium citrinum]
Cloning: xynB cDNA functionally expressed in Pichia pastoris GS115 [Penicillium citrinum]
Purification: 38.7fold purified by gel filtration, to homogeneity [Penicillium citrinum]
Application: Penicillium citrinum XynB is close to xylanases from other Penicillium spp. and also to enzymes from black aspergilli [Penicillium citrinum]
Names used: family-10 endo-1,4-beta-xylanase [Penicillium citrinum]; xylanase [Penicillium citrinum]; XynB [Penicillium citrinum]

Lee, J.W.; Park, J.Y.; Kwon, M.; Choi, I.G. Purification and characterization of a thermostable xylanase from the brown-rot fungus Laetiporus sulphureus (2009), J. Biosci. Bioeng., 107, 33-37.
Organisms: Laetiporus sulphureus
Substrates and products: avicel + H2O -> ? (10% activity as compared to beechwood xylan); beechwood xylan + H2O -> ? (highest activity); birchwood xylan + H2O -> xylobiose + xylotetraose + ? (slightly lower activity than with beechwood xylan); carboxylmethyl cellulose + H2O -> ? (10% activity as compared to beechwood xylan); does not hydrolyze xylobiose; oat spelt xylan + H2O -> ? (22.3% activity as compared to beechwood xylan); xylopentaose + H2O -> xylobiose + xylotriose + xylotetraose; xylotetraose + H2O -> 2 xylobiose; xylotriose + H2O -> xylobiose + D-xylose
Metals and ions: Ca2+ (in the presence of 5 mM, the relative xylanase activity increases by 35.9%); potassium acetate (in the presence of 5 mM, the relative xylanase activity increases by 5.8%)
Inhibitors (-): Co2+ (in the presence of 10 mM, the relative xylanase activity decreases by 5%); Cu2+ (in the presence of 10 mM, the relative xylanase activity decreases by 58.1%); EDTA (in the presence of 10 mM, the relative xylanase activity decreases by 12.6%); Fe2+ (in the presence of 10 mM, the relative xylanase activity decreases by 21.1%); Mg2+ (in the presence of 10 mM, the relative xylanase activity decreases by 19.1%); Mn2+ (in the presence of 10 mM, the relative xylanase activity decreases by 44.3%); Zn2+ (in the presence of 10 mM, the relative xylanase activity decreases by 9.2%)
Specific activity: 4.9 µmol/min/mg (crude filtrate); 72.4 µmol/min/mg (purified enzyme)
Subunits: monomer (1 * 70000, SDS-PAGE, 1 * 69300, LabChip microfluidic system)
Molecular weight: 69300 Da (1 * 70000, SDS-PAGE, 1 * 69300, LabChip microfluidic system); 70000 Da (1 * 70000, SDS-PAGE, 1 * 69300, LabChip microfluidic system)
pH optimum: 3
pH range: 2.5-5 (maintains relative activity over 50%)
Temperature optimum: 80 °C
Temperature range: 80-90 °C (activity decreases rapidly at temperatures over 80°C, but still retains approximately 70% relative activity at 90°C)
Thermal stability: 60 °C (retains approximately 97% of its relative activity following incubation for 4 h)
Purification: three consecutive purification steps, gel filtration, 96% purity
Names used: endoxylanase; xylanase

Jalal, A.; Rashid, N.; Rasool, N.; Akhtar, M. Gene cloning and characterization of a xylanase from a newly isolated Bacillus subtilis strain R5 (2009), J. Biosci. Bioeng., 107, 360-365.
Organisms: Bacillus subtilis, Bacillus subtilis R5
Protein: Xyl (B9ZZN9) [Bacillus subtilis, Bacillus subtilis R5]
Substrates and products: beechwood xylan + H2O -> ? (low affinity of the enzyme towards this substrate) [Bacillus subtilis, Bacillus subtilis R5]
Metals and ions: Ca2+ (2fold increase in activity with 0.1 mM CaCl2) [Bacillus subtilis]; Cd2+ (2fold increase in activity with 0.1 mM CdCl2) [Bacillus subtilis]; Co2+ (3fold increase in activity with 0.1 mM CoCl2) [Bacillus subtilis]; Mg2+ (2fold increase in activity with 0.1 mM CoCl2) [Bacillus subtilis]; activity is not dependent on metal ions [Bacillus subtilis]
Molecular weight: 23350 Da (sequence analysis) [Bacillus subtilis]
pH optimum: 6 [Bacillus subtilis]
pH range: 5.5-8.5 (more than 50% activity retained, enzyme activity decreases sharply below pH 5.5 and above pH 9.0, negligible amount of activity at pH below 5.0 and above 10.5) [Bacillus subtilis]
Temperature range: 40-50 °C (activity sharply decreases below 30°C and above 60°C) [Bacillus subtilis]
pI: 9.44 [Bacillus subtilis]
Thermal stability: 50 °C (the half-life of the recombinant protein at 50°C is 65 min whereas it is approximately 25 min at 60°C. The enzyme is not stable at 70°C and it loses almost all of its activity even 5 min after incubation) [Bacillus subtilis]
Cloning: expressed from vector pT-xyl in Escherichia coli strain BL21(DE3)CodonPlus-RIL [Bacillus subtilis]
Purification: by ammonium sulfate precipitation, anion-exchange and hydrophobic interaction column chromatographies, 17.5fold purified [Bacillus subtilis]
Application: industry (the broad temperature profile of the enzyme makes it a potential candidate for its use in the pulp and paper industry) [Bacillus subtilis]
Names used: xylanase [Bacillus subtilis]

Puchart, V.; Biely, P. Simultaneous production of endo-beta-1,4-xylanase and branched xylooligosaccharides by Thermomyces lanuginosus (2008), J. Biotechnol., 137, 34-43.
Organisms: Dickeya chrysanthemi, Thermomyces lanuginosus
Protein: strains IMI 84400 and IMI 96213 [Thermomyces lanuginosus]
Substrates and products: beechwood glucuronoxylan + H2O -> ? [Thermomyces lanuginosus]; beechwood glucuronoxylan + H2O -> aldotetraouronic acid + xylose [Dickeya chrysanthemi]; no activity with corn fiber xylan [Thermomyces lanuginosus]; wheat arabinoxylan + H2O -> ? (incomplete utilization of wheat arabinoxylan, which leads to the accumulation of a complex mixture of branched oligosaccharides accounting more than 90% of the starting polysaccharide) [Thermomyces lanuginosus]
Application: simultaneous production of endoxylanase and oligosaccharides [Thermomyces lanuginosus]
Names used: endoxylanase [Thermomyces lanuginosus]; xylanase [Thermomyces lanuginosus]; xylanase A [Dickeya chrysanthemi]

Rizzatti, A.C.; Freitas, F.Z.; Bertolini, M.C.; Peixoto-Nogueira, S.C.; Terenzi, H.F.; Jorge, J.A.; Polizeli, M.d.e..L. Regulation of xylanase in Aspergillus phoenicis: a physiological and molecular approach (2008), J. Ind. Microbiol. Biotechnol., 35, 237-244.
Organisms: Aspergillus phoenicis, Aspergillus phoenicis RP-02
Protein: xyl (Q2PQU3) [Aspergillus phoenicis, Aspergillus phoenicis RP-02]
Substrates and products: beechwood xylan + H2O -> ? [Aspergillus phoenicis, Aspergillus phoenicis RP-02]; birchwood xylan + H2O -> xylose + ? [Aspergillus phoenicis, Aspergillus phoenicis RP-02]; ribose, fructose, galactose, glucose, mannose, cellobiose, raffinose, lactose and xylitol do not induce xylanase activity [Aspergillus phoenicis, Aspergillus phoenicis RP-02]; oat spelt xylan + H2O -> ? [Aspergillus phoenicis, Aspergillus phoenicis RP-02]
Inhibitors (-): cycloheximide [Aspergillus phoenicis]; addition of 1% D-glucose to media supplemented with xylan, xylose or beta-methylxyloside represses xylanase production. Glucose repression is alleviated by addition of cAMP or dibutyryl-cAMP [Aspergillus phoenicis]
Source tissue: mycelium [Aspergillus phoenicis]
Names used: xylanase [Aspergillus phoenicis]

Li, N.; Yang, P.; Wang, Y.; Luo, H.; Meng, K.; Wu, N.; Fan, Y.; Yao, B. Cloning, expression, and characterization of protease-resistant xylanase from Streptomyces fradiae var. k11 (2008), J. Microbiol. Biotechnol., 18, 410-416.
Organisms: Streptomyces fradiae
Protein: xyn10 (A7TVD4) (var. K11)
Substrates and products: birchwood xylan + H2O -> ?; oat spelt xylan + H2O -> ?
Metals and ions: Fe2+ (enhances activity by 61.9%)
Inhibitors (-): Hg2+ (completely inhibits); shows resistance to neutral and alkaline proteases, enzyme activity is unchanged after incubation for 2 h with trypsin, chymotrypsin, collagenase, subtilisin A, proteinase K, and proleather, and retains over 60% of its activity following treatment with high concentrations of an alkaline protease from Bacillus pumilus; SDS (strongly inhibits by 94.4%)
kcat: 103.4 s-1 for birchwood xylan; 170.8 s-1 for oat spelt xylan
Specific activity: 45.7 µmol/min/mg (culture supernatant); 304.2 µmol/min/mg (6.7fold purified enzyme)
Subunits: monomer (1 * 47000, SDS-PAGE)
Molecular weight: 47000 Da (1 * 47000, SDS-PAGE)
pH optimum: 7.8 (at 50°C)
pH range: 6.5-8.5 (over 80% of the peak activity)
Temperature optimum: 60 °C (at pH 7.8)
pH stability: 4-10 (after incubation at 37°C for 1 h)
Thermal stability: 50-60 °C (remains stable at 50°C after incubation for 30 min at pH 7.8. More than 40% of the activity is retained after treating the enzyme at 60°C for 5 min)
Cloning: into vector pET-22b(+) and expressed in Escherichia coli BL21 (DE3)
Purification: to homogeneity by acetone precipitation and anion-exchange chromatography, 6.7fold with a final activity yield of 12.7%
Application: industry (Xyn10 can be an important candidate for protease-resistant mechanistic research and has potential applications in the food industry, cotton scouring, and improving animal nutrition)
Names used: xylanase; Xyn10

Waeonukul, R.; Pason, P.; Kyu, K.L.; Sakka, K.; Kosugi, A.; Mori, Y.; Ratanakhanokchai, K. Cloning, sequencing, and expression of the gene encoding a multidomain endo-beta-1,4-Xylanase from Paenibacillus curdlanolyticus B-6, and characterization of the recombinant enzyme (2009), J. Microbiol. Biotechnol., 19, 277-285.
Organisms: Paenibacillus curdlanolyticus, Paenibacillus curdlanolyticus B-6
Protein: xyn10A (B1A3N2) [Paenibacillus curdlanolyticus, Paenibacillus curdlanolyticus B-6]
Substrates and products: alpha-cellulose + H2O -> ? (high affinity, affinity is slightly greater for celluloses than for insoluble xylans and chitin) [Paenibacillus curdlanolyticus, Paenibacillus curdlanolyticus B-6]; avicel + H2O -> ? (high affinity) [Paenibacillus curdlanolyticus, Paenibacillus curdlanolyticus B-6]; birchwood xylan + H2O -> ? (high affinity, hydrolyzes birchwood xylan (hard wood) more effectively than oat spelt xylan (soft wood)) [Paenibacillus curdlanolyticus]; cell wall fragment + H2O -> ? (Xyn10A containing three SLH domains at its C-terminus can bind to cell wall fragments significantly (32%)) [Paenibacillus curdlanolyticus]; chitin + H2O -> ? (high affinity) [Paenibacillus curdlanolyticus, Paenibacillus curdlanolyticus B-6]; can effectively hydrolyze agricultural wastes, e.g., corn cob, corn hull, rice husk (which has a strong structure and is normally not easy to hydrolyze), rice straw, and bagasse [Paenibacillus curdlanolyticus, Paenibacillus curdlanolyticus B-6]; oat spelt xylan + H2O -> ? (high affinity) [Paenibacillus curdlanolyticus]; starch + H2O -> ? (some affinity for polysaccharides that do not contain beta-1,4 linkages, e.g., starches from potato and wheat) [Paenibacillus curdlanolyticus, Paenibacillus curdlanolyticus B-6]
Activators (+): Xyn10A is a modular xylanase comprising nine domains, i.e., three family 22 carbohydrate-binding modules (CBMs), a family 10 catalytic domain of glycosyl hydrolases (xylanase), a family 9 CBM, a glycine-rich region, and three surface layer homology (SLH) domains. The CBMs of Xyn10A play an important role in the hydrolysis of plant cell walls [Paenibacillus curdlanolyticus]
Specific activity: 0.7 µmol/min/mg (crude extract) [Paenibacillus curdlanolyticus]; 97.6 µmol/min/mg (139.4fold purifed enzyme) [Paenibacillus curdlanolyticus]
Variants: removal of the CBMs from Xyn10A strongly reduces the ability of plant cell wall hydrolysis [Paenibacillus curdlanolyticus]
Molecular weight: 142700 Da (sequence analysis) [Paenibacillus curdlanolyticus]
pH optimum: 7 [Paenibacillus curdlanolyticus]
Temperature optimum: 60 °C [Paenibacillus curdlanolyticus]
pH stability: 5-8 (still 80% stability at pH 9.0) [Paenibacillus curdlanolyticus]
Thermal stability: 50 °C [Paenibacillus curdlanolyticus]
Cloning: pUC19 plasmid, carrying the 10-kb HindIII fragment containing the xylanase gene expressed in Escherichia coli DH5alpha [Paenibacillus curdlanolyticus]
Purification: by a single step of affinity purification on avicel, 139.4fold with a 38.1% yield [Paenibacillus curdlanolyticus]
Application: industry (purified recombinant Xyn10A is a useful candidate for producing xylooligosaccharides as thickeners, fat substitutes, and antifreeze food additives in the food industry) [Paenibacillus curdlanolyticus]
Names used: endo-beta-1,4-xylanase [Paenibacillus curdlanolyticus]; xylanase [Paenibacillus curdlanolyticus]; Xyn10A [Paenibacillus curdlanolyticus]

Soliman, M.E.; Ruggiero, G.D.; Pernia, J.J.; Greig, I.R.; Williams, I.H. Computational mutagenesis reveals the role of active-site tyrosine in stabilising a boat conformation for the substrate: QM/MM molecular dynamics studies of wild-type and mutant xylanases (2009), Org. Biomol. Chem., 7, 460-468.
Organisms: Niallia circulans
Protein: xlnA (P09850)
Substrates and products: the proximal sugar-ring of the substrate distorts from 4C1 chair to 2,5B boat conformation. Key role of Tyr69 in stabilizing the boat in preference to the 4C1 chair conformation
Variants: Y69F (the barrier for conversion of the 4C1 chair to the more-stable 2,5B boat in the wild-type enzyme-substrate complex is significantly lower than it is for the mutant. The mutation reduces the degree of oxacarbenium-ion character in the proximal xylose ring of the enzyme-substrate complex)
Subunits: catalytic residues are Glu78 and Glu172
Names used: endo-beta-1,4-xylanase; G/11 endo-1,4-beta-xylanase

Ghaffar, A.; Khan, S.A.; Mukhtar, Z.; Latif, F.; Rajoka, M.I. Optimized Expression of a Thermostable Xylanase 11 A Gene from Chaetomium thermophilum NIBGE 1 in Escherichia coli (2009), Protein Pept. Lett., 16, 356-362.
Organisms: Thermochaetoides thermophila, Thermochaetoides thermophila NIBGE 1
Protein: Q6UN40 [Thermochaetoides thermophila, Thermochaetoides thermophila NIBGE 1]
Substrates and products: recombinant Xyn11A fails to hydrolyze CMC, avicel or p-nitrophenyl beta-xylopyranoside [Thermochaetoides thermophila, Thermochaetoides thermophila NIBGE 1]; oat spelt xylan + H2O -> D-xylose + xylobiose + ? [Thermochaetoides thermophila, Thermochaetoides thermophila NIBGE 1]
Activators (+): xylose induces, is the best carbon source. Lactose is the best inducer, sucrose induces, glucose produces low levels of xylanase [Thermochaetoides thermophila]
Inhibitors (-): removal of fusion protein rather decreases activity [Thermochaetoides thermophila]
Specific activity: 32.6 µmol/min/mg (enterokinase-digested endoxylanase) [Thermochaetoides thermophila]; 38.1 µmol/min/mg (untreated endoxylanase) [Thermochaetoides thermophila]; 125 µmol/min/mg (purified enterokinase-digested endoxylanase) [Thermochaetoides thermophila]
Subunits: monomer (1 * 29300, sequence analysis, 1 * 30000, SDS-PAGE) [Thermochaetoides thermophila]
Molecular weight: 29300 Da (1 * 29300, sequence analysis, 1 * 30000, SDS-PAGE) [Thermochaetoides thermophila]; 30000 Da (1 * 29300, sequence analysis, 1 * 30000, SDS-PAGE) [Thermochaetoides thermophila]; 43000 Da (fused xyn11A protein, Western blot analysis) [Thermochaetoides thermophila]
pH optimum: 7.8 [Thermochaetoides thermophila]
Temperature optimum: 37 °C [Thermochaetoides thermophila]
Temperature range: 30-50 °C [Thermochaetoides thermophila]
pH stability: 6-10 (recombinant enzyme) [Thermochaetoides thermophila]
Thermal stability: 80 °C (retains 35% enzyme activity. The enzyme shows half lives of 1100, 330, 86, 70, 19.3 and 11.4 min at 30, 40, 50, 60, 70 and 80°C, respectively) [Thermochaetoides thermophila]
Cloning: specific and exact size fragment cloned into vector pTZ57R for transformation into Escherichia coli DH5alpha. Cloned xyn11A gene excised from pTZ57R with HindIII and EcoRI and ligated into pET-32a (+) and expressed in Escherichia coli BL21 under T7 promoter [Thermochaetoides thermophila]
Purification: enterokinase-treated enzyme purified by a combination of ammonium sulfate precipitation, gel filtration and ion exchange chromatography, to homogeneity [Thermochaetoides thermophila]
Application: industry (is thermostable in alkaline buffer favoring its suitability to bio-bleaching of kraft pulp. Xylanases that are more active in pH range of 6.0-10.0 can act as promising agents in paper and pulp industry. Productivity profiles of xylanase in Escherichia coli recombinant are more than 4fold of that produced from Trichoderma reesei RUTC-30, 5fold of that produced by the donor and significantly higher than the values reported on other Escherichia coli, and Saccharomyces cerevisiae recombinants) [Thermochaetoides thermophila]
Names used: endoxylanase [Thermochaetoides thermophila]; xylanase [Thermochaetoides thermophila]; xylanase 11 A [Thermochaetoides thermophila]; Xyn11A [Thermochaetoides thermophila]

Andre-Leroux, G.; Berrin, J.G.; Georis, J.; Arnaut, F.; Juge, N. Structure-based mutagenesis of Penicillium griseofulvum xylanase using computational design (2008), Proteins, 72, 1298-1307.
Organisms: Penicillium griseofulvum
Substrates and products: wheat arabinoxylan + H2O -> ?; xylohexaose + H2O -> D-xylose + ?
Inhibitors (-): XIP-I (xylanase inhibitor protein)
Ki: 0.0000039 mM for XIP-I (mutant S129G/DELTAD130); 0.000082 mM for XIP-I (mutant S129G); 0.00009 mM for XIP-I (mutant S129G/S44N)
kcat: 27 s-1 for wheat arabinoxylan (mutant S44A, calculated as xylose units released from wheat arabinoxylan); 298 s-1 for wheat arabinoxylan (mutant S44D, calculated as xylose units released from wheat arabinoxylan); 448 s-1 for wheat arabinoxylan (mutant R7T, calculated as xylose units released from wheat arabinoxylan); 454 s-1 for wheat arabinoxylan (mutant S44N, calculated as xylose units released from wheat arabinoxylan); 457 s-1 for wheat arabinoxylan (mutant S129G/DELTAD130, calculated as xylose units released from wheat arabinoxylan); 484 s-1 for wheat arabinoxylan (mutant S129G, calculated as xylose units released from wheat arabinoxylan); 534 s-1 for wheat arabinoxylan (mutant S129G/S44N, calculated as xylose units released from wheat arabinoxylan); 545 s-1 for wheat arabinoxylan (wild-type, calculated as xylose units released from wheat arabinoxylan); 601 s-1 for wheat arabinoxylan (mutant DELTAD130, calculated as xylose units released from wheat arabinoxylan); 773 s-1 for wheat arabinoxylan (mutant F14Y, calculated as xylose units released from wheat arabinoxylan); 1063 s-1 for wheat arabinoxylan (mutant Q121R, calculated as xylose units released from wheat arabinoxylan)
Specific activity: 45 µmol/min/mg (mutant S44A, at 30°C, with wheat arabinoxylan as substrate); 95 µmol/min/mg (mutant S129G/S44D, at 30°C, with wheat arabinoxylan as substrate); 493 µmol/min/mg (mutant S44D, at 30°C, with wheat arabinoxylan as substrate); 627 µmol/min/mg (mutant S129G/DELTAD130, at 30°C, with wheat arabinoxylan as substrate); 764 µmol/min/mg (mutant S129G, at 30°C, with wheat arabinoxylan as substrate); 866 µmol/min/mg (mutant S129G/S44N, at 30°C, with wheat arabinoxylan as substrate); 954 µmol/min/mg (mutant S44N, at 30°C, with wheat arabinoxylan as substrate); 1085 µmol/min/mg (mutant R7T, at 30°C, with wheat arabinoxylan as substrate); 1100 µmol/min/mg (wild-type, at 30°C, with wheat arabinoxylan as substrate); 1146 µmol/min/mg (mutant DELTAD130, at 30°C, with wheat arabinoxylan as substrate); 1226 µmol/min/mg (mutant F14Y, at 30°C, with wheat arabinoxylan as substrate); 1464 µmol/min/mg (mutant Q121R, at 30°C, with wheat arabinoxylan as substrate)
Variants: DELTAD130 (retains specific activity comparable to the wild-type); F14Y (retains specific activity comparable to the wild-type); Q121R (shows a marked 33% increase in specific activity, mainly due to a 2fold increase in kcat. It does not alter the hydrolysis product profile of wheat arabinoxylan, shows highest increase in activity on low substituted xylan); R7T (retains specific activity comparable to the wild-type); S129G (sensitivity to the xylanase inhibitor protein, XIP-I); S129G/DELTAD130 (lowest Ki compared to tested natural enzymes); S129G/S44D (low specific activity); S129G/S44N (sensitivity to the xylanase inhibitor protein, XIP-I); S44A (loses both pH-dependence profile and activity, reduces activity mainly due to a reduction in kcat whereas the apparent affinity remains unchanged); S44D (shows only slight alteration in Km and Vmax, reduces activity mainly due to a reduction in kcat whereas the apparent affinity remains unchanged. It shifts the activity to acidic pHs by ca. 1 unit, decreasing the optimum pH to 4.5. It has a broader pH profile retaining ca. 60% of its maximum activity at pH 3.0 as compared to the wild-type); S44N (shows only slight alteration in Km and Vmax, reduces activity mainly due to a reduction in kcat whereas the apparent affinity remains unchanged. It shifts the activity to alkaline pHs by ca. 0.5 unit with a pH optimum of 5.5)
pH optimum: 5
pH range: 4.5-6.5 (displays over 50% activity, around 30% of activity still at pH 7.3)
pI: 8.6
pH stability: 4-7.5 (retains full activity for 2 h at 30°C)
Cloning: wild-type and mutants introduced into the pGEX-1kT/PgXynA plasmid and expressed in Escherichia coli BL21 (pLys) strain
Purification: wild-type and mutants
Names used: GH11 xylanase; xylanase; XynA

Zhou, J.; Huang, H.; Meng, K.; Shi, P.; Wang, Y.; Luo, H.; Yang, P.; Bai, Y.; Yao, B. Cloning of a new xylanase gene from Streptomyces sp. TN119 using a modified thermal asymmetric interlaced-PCR specific for GC-rich genes and biochemical characterization (2010), Appl. Biochem. Biotechnol., 160, 1277-1292.
Organisms: Streptomyces sp. TN119
Protein: xynA (C6FX34) (isolated from the gut of Batocera horsfieldi larvae collected from oak trees, gene xynA119)
Natural substrates and products: oat-spelt xylan + H2O -> ?
Metals and ions: no or poor inhibition by Ni2+, Cr3+, Mg2+, Li+, Fe3+, K+, Na+, Ca2+, and EDTA; Zn2+ (activates 1.2fold at 10 mM)
Activators (+): 2-mercaptoethanol (activates 1.6fold at 10 mM)
Inhibitors (-): Co2+ (19% inhibition at 10mM); Cu2+ (33% inhibition at 10mM); Hg2+ (complete inhibition at 1 mM); Mn2+ (19% inhibition at 5 mM, 60% at 10mM); no or poor inhibition by Ni2+, Cr3+, Mg2+, Li+, Fe3+, K+, Na+, Ca2+, and EDTA; Pb2+ (18% inhibition at 10mM); SDS (84% inhibition at 5 mM, complete at 10mM)
kcat: 49.2 s-1 for oat-spelt xylan (pH 6.5, 60°C)
Specific activity: 16.4 µmol/min/mg (recombinant enzyme, culture supernatant); 57.9 µmol/min/mg (purified recombinant enzyme, substrate oat-spelt xylan)
Subunits: x * 38000, recombinant enzyme, SDS-PAGE
Molecular weight: 38000 Da (x * 38000, recombinant enzyme, SDS-PAGE)
pH optimum: 6.5 (recombinant enzyme)
pH range: 5.5-7.5 (over 60% of maximal activity within this range, recombinant enzyme)
Temperature optimum: 60 °C (recombinant enzyme)
pH stability: 4-10 (purified recombinant enzyme, 1 h, 37°C, 85% remaining activity)
Thermal stability: 50 °C (purified recombinant enzyme, 1 h, 95% remaining activity, rapid decrease in activity above 60°C); 65 °C (purified recombinant enzyme, 1 h, 70% remaining activity); 70 °C (purified recombinant enzyme, 1 h, 45% remaining activity)
Cloning: gene xynA119, DNA and amino acid sequence determination and analysis, phylogenetic analysis, expression of the His-tagged enzyme in Escherichia coli strain BL21 (DE3), the recombinant xylanase is secreted to the culture supernatant
Purification: recombinant His-tagged enzyme from Escherichia coli strain BL21 (DE3) culture supernatant to homogeneity by nickel affinity chromatography
Names used: the enzyme belongs to the glycosyl hydrolases family 10, GH 10; XynA119